One subsystem of  (BioModels MODEL2408040003), a genome-scale metabolic model of an unnamed organism: 5 reactions and 4 genes.

- ATP + Dihydroxyacetone => ADP + H + Dihydroxyacetone_phosphate in the cytosol. dihydroxyacetone kinase (EC 2.7.1.29), encoded by LdBPK_100430.
- H + Nicotinamide adenine dinucleotide reduced + D_Glyceraldehyde <=> NAD+ + Glycerol in the cytosol. alcohol dehydrogenase (glycerol) (EC 1.1.1.1), encoded by LdBPK_302100.
- H + Nicotinamide adenine dinucleotide phosphate reduced + D_Glyceraldehyde <=> NADP+ + Glycerol in the cytosol. alcohol dehydrogenase (glycerol) (EC 1.1.1.2), encoded by LdBPK_230410.
- ATP + Glycerol => ADP + H + sn Glycerol 3 phosphate in the glycosome. glycerol kinase, glycosomal (EC 2.7.1.30), encoded by LdBPK_353130.
- H + Nicotinamide adenine dinucleotide phosphate reduced + 0.01 Glycerone_phosphate => NADP+ + 0.01 1 Acyl sn glycerol 3 phosphate in the glycosome. acyldihydroxyacetonephosphate reductase, no gene assigned.

Subsystem: *Glycerolipid Metabolism